L-lysine degradation I

Organism: Arabidopsis thaliana
Source: AraCyc 15.0

Reactions in order:
1. H+ + L-lysine => CO2 + cadaverine (EC 4.1.1.18; LYSDECARBOX-RXN)
   enzyme: lysine decarboxylase, encoded by AT3G17717.1, AT5G15950.1; evidence: computational
   enzyme: lysine decarboxylase, encoded by SAMDC (AT3G02470.1); Km L-lysine 1518 µM; evidence: experimental, PMID 10578049

Genes (3): AT3G17717, SAMDC, AT5G15950

Identifier: PWY0-461
Pathway class: L-lysine Degradation
Evidence: experimental
References: PMID 10578049

Summary:
An Arabidopsis S-adenosyl-L-methionine decarboxylase was shown to also have lysine decarboxylase activity [PMID 10578049].
